# TC 1.C: Pore-Forming Toxins (Proteins and Peptides)

Pore-forming toxins. These proteins/peptides are synthesized by one cell and secreted for insertion into the membrane of another cell where they form transmembrane pores. They may exert their toxic effects by allowing the free flow of electrolytes and other small molecules across the membrane, or they may allow entry into the target cell cytoplasm of a toxin protein that ultimately kills the cell. Both protein (large) and ribosomally synthesized peptide (small) toxins are included in this category. Bacterial pathogens have developed countermeasures to resist these agents by reducing the negative charge of membranes, by active efflux, by proteolytic degradation, and by binding the cationic peptides to capsular polysaccharides (Llobet et al., 2008). Membrane lateral heterogeneity, thickness, and fluidity can influence the pore forming process (Rojko and Anderluh 2015). Some antimicrobial peptides (AMPs) exert intracellular inhibitory activities as a primary or supportive mechanism to achieve efficient killing. Le et al. 2017 reviewed major intracellular targeting activities reported for AMPs which include nucleic acid, cell wall, lipopolysaccharide and protein biosyntheses, protein folding, protease activities and cell division. The interaction of pore-forming toxins with lipid membranes not only causes permeabilization but also causes extensive plasma membrane reorganization. This includes lateral rearrangement and deformation of the lipid membrane, which can lead to the disruption of target cell function and finally death (Kulma and Anderluh 2021).

Pore-forming toxins (PFTs) are the most common bacterial cytotoxic proteins and are required for virulence in a large number of important pathogens, including Streptococcus pneumoniae, group A and B streptococci, Staphylococcus aureus, Escherichia coli, and Mycobacterium tuberculosis. PFTs generally disrupt host cell membranes, but they can have additional effects independent of pore formation. Substantial effort has been devoted to understanding the molecular mechanisms underlying the functions of certain model PFTs. Likewise, specific host pathways mediating survival and immune responses in the face of toxin-mediated cellular damage have been delineated. However, less is known about the overall functions of PFTs during infection in vivo. This review focuses on common themes in the area of PFT biology, with an emphasis on studies addressing the roles of PFTs in in vivo and ex vivo models of colonization or infection. Common functions of PFTs include disruption of epithelial barrier function and evasion of host immune responses, which contribute to bacterial growth and spreading. The widespread nature of PFTs make this group of toxins an attractive target for the development of new virulence-targeted therapies that may have broad activity against human pathogens. The 3D structures of many bacterial pore-forming toxins have been reviewed (Gupta et al. 2023).

1.C.1  The Channel-forming Colicin (Colicin) Family
1.C.2  The Channel-forming δ-Endotoxin Insecticidal Crystal Protein (ICP) Family
1.C.3  The α-Hemolysin Channel-forming Toxin (αHL) Family
1.C.4  The Aerolysin Channel-forming Toxin (Aerolysin) Family
1.C.5  The Channel-forming ε-toxin (ε-toxin) Family
1.C.6  The Yeast Killer Toxin K1 (YKT-K1) Family
1.C.7  The Diphtheria Toxin (DT) Family
1.C.8  The Botulinum and Tetanus Toxin (BTT) Family
1.C.9  The Vacuolating Cytotoxin (VacA) Family
1.C.10  The Pore-forming Haemolysin E (HlyE) Family
1.C.11  The Pore-forming RTX Toxin (RTX-toxin) Family
1.C.12  The Thiol-activated Cholesterol-dependent Cytolysin (CDC) Family
1.C.13  The Channel-forming Leukocidin Cytotoxin (Ctx) Family
1.C.14  The Cytohemolysin (CHL) Family
1.C.15  The Whipworm Stichosome Porin (WSP) Family
1.C.16  The Magainin (Magainin) Family
1.C.17  The Cecropin (Cecropin) Family
1.C.18  The Melittin (Melittin) Family
1.C.19  The Defensin (Defensin) Family
1.C.20  The Nisin (Nisin) Family
1.C.21  The Lacticin 481 (Lacticin 481) Family
1.C.22  The Lactococcin A (Lactococcin A) Family
1.C.23  The Lactocin S (Lactocin S) Family
1.C.24  The Pediocin (Pediocin) Family
1.C.25  The Lactococcin G (Lactococcin G) Family
1.C.26  The Lactacin X (Lactacin X) Family
1.C.27  The Divergicin A (Divergicin A) Family
1.C.28  The Bacteriocin AS-48 Cyclic Polypeptide (Bacteriocin AS-48) Family
1.C.29  The Plantaricin EF (Plantaricin EF) Family
1.C.30  The Plantaricin JK (Plantaricin JK) Family
1.C.31  The Channel-forming Colicin V (Colicin V) Family
1.C.32  The Amphipathic Peptide Mastoparan (Mastoparan) Family
1.C.33  The Cathelicidin (Cathelicidin) Family
1.C.34  The Tachyplesin (Tachyplesin) Family
1.C.35  The Amoebapore (Amoebapore) Family
1.C.36  The Bacterial Type III-Target Cell Pore (IIITCP) Family
1.C.37  The Lactococcin 972 (Lactococcin 972) Family
1.C.38  The Pore-forming Equinatoxin (Equinatoxin) Family
1.C.39  The Membrane Attack Complex/Perforin (MACPF) Family
1.C.40  The Bactericidal Permeability Increasing Protein (BPIP) Family
1.C.41  The Tripartite Haemolysin BL (HBL) Family
1.C.42  The Channel-forming Bacillus anthracis Protective Antigen (BAPA) Family
1.C.43  The Earthworm Lysenin Toxin (Lysenin) Family
1.C.44  The Plant Thionine (PT) Family
1.C.45  The Plant Defensin (Plant Defensin) Family
1.C.46  The C-type Natriuretic Peptide (CNP) Family
1.C.47  The Insect/Fungal Defensin (Insect/Fungal Defensin) Family
1.C.48  The Prion Peptide (PrP) Family
1.C.49  The Cytotoxic Amylin (Amylin) Family
1.C.50  The Amyloid β-Protein Peptide (AβPP) Family
1.C.51  The Pilosulin (Pilosulin) Family
1.C.52  The Dermaseptin (Dermaseptin) Family
1.C.53  The Lactocyclicin Q (Lactocyclicin Q) Family
1.C.54  The Shiga Toxin B-Chain (ST-B) Family
1.C.55  The Agrobacterial VirE2 Target Host Cell Membrane Anion Channel (VirE2) Family
1.C.56  The Pseudomonas syringae HrpZ Target Host Cell Membrane Cation Channel (HrpZ) Family
1.C.57  The Clostridial Cytotoxin (CCT) Family
1.C.58  The Microcin E492/C24 (Microcin E492) Family
1.C.59  The Clostridium perfringens Enterotoxin (CPE) Family
1.C.60  The Two-component Enterococcus faecalis Cytolysin (EFC) Family
1.C.61  The Streptococcus pyogenes Streptolysin S (Streptolysin S) Family
1.C.62  The Pseudopleuronectes americanus (flounder) Pleurocidin (Pleurocidin) Family
1.C.63  The α-Latrotoxin (Latrotoxin) Family
1.C.64  The Fst Toxin (Fst) Family
1.C.65  The Type III Secretion System Plant Host Cell Membrane Pore-forming HrpF (HrpF) Family
1.C.66  The Puroindoline (Puroindoline) Family
1.C.67  The SphH Hemolysin (SphH) Family
1.C.68  The Channel-forming Oxyopinin Peptide (Oxyopinin) Family
1.C.69  The Clostridium perfringens Beta-2 Toxin (Beta-2) Family
1.C.70  The Streptococcal Pore-forming CAMP Factor (CAMP-F) Family
1.C.71  The Cytolytic Delta Endotoxin (Cyt1/2) Family
1.C.72  The Pertussis Toxin (PTX) Family
1.C.73  The Pseudomonas Exotoxin A (P-ExoA) Family
1.C.74  The Snake Cytotoxin (SCT) Family
1.C.75  The Bacterial-type Pore-forming Toxin (B-PFT) Family
1.C.76  The Pore-forming Maculatin Peptide (Maculatin) Family
1.C.77  The Synuclein (Synuclein) Family
1.C.78  The Crystal Protein (Cry) Family
1.C.79  The Channel-forming Histatin Antimicrobial Peptide (Histatin) Family
1.C.80  The Cytotoxic Major Fimbrial Subunit (MrxA) Family
1.C.81  The Arenicin (Arenicin) Family
1.C.82  The Pore-forming Amphipathic Helical Peptide HP(2-20) (HP2-20) Family
1.C.83  The Gassericin (Gassericin) Family
1.C.84  The Subtilosin (Subtilosin) Family
1.C.85  The Pore-Forming β-Defensin (β-Defensin) Family
1.C.86  The Pore-forming Trialysin (Trialysin) Family
1.C.87  The Channel-forming Vibrio Type III Secretion Effector, VopQ (VopQ) Family
1.C.88  The Chrysophsin (Chrysophsin) Family
1.C.89  The Dynorphin Channel-forming Neuropeptide (Dynorphin) Family
1.C.90  The Carnocyclin A (Carnocyclin) Family
1.C.91  The Stefin B Pore-forming Protein (Stefin B) Family
1.C.92  The Pentraxin (Pentraxin) Family
1.C.93  The Lacticin Q (Lacticin Q) Family
1.C.94  The Thuricin (Thuricin) Family
1.C.95  The Pore-forming ESAT-6 Protein (ESAT-6) Family
1.C.96  The Haemolytic Lectin, CEL-III (CEL-III) Family
1.C.97  The Pleurotolysin Pore-forming (Pleurotolysin) Family
1.C.98  The Cytolethal Distending Toxin (CDT) Family
1.C.99  The Pore-forming Corona Viral Orf8a (Sars8a) Family
1.C.100  The Thermostable Direct Hemolysin (TDH) Family
1.C.101  The HIV-1 TAT Peptide Translocator (HIV-TAT1) Family
1.C.102  The Cerein (Cerein) Family
1.C.103  The Pore-forming Toxin, TisB (TisB) Family
1.C.104  The Heterokaryon Incompatibility Prion/Amyloid Protein (HET-s) Family
1.C.105  The Bacillus thuringiensis Vegetative Insecticidal Protein-3 (Vip3) Family
1.C.106  The Bacillus thuringiensis Vegetative Insecticidal Protein-2 (Vip2) Family
1.C.107  The Import Subunit A of the Insecticidal Toxin Complex (ITC-A) Family
1.C.108  The Pore-forming Dermcidin (Dermcidin) Family
1.C.109  The Bacterial Hemolysin A (TlyA) Family
1.C.110  The Pore-forming PNC-27 Peptide of 32 aas from the p53 Tumor Suppressor Protein (PNC-27) Family
1.C.111  The RegIIIγ (RegIIIγ) Family
1.C.112  The Cubozoan Protein Toxin (CPT) Family
1.C.113  The Hemolysin III (Hly III) Family
1.C.114  The Membrane permeabilizing Peptide, Moricin (Moricin) Family
1.C.115  The Membrane-permeabilizing Peptide, Atticin (Atticin) Family
1.C.116  The Membrane-permeabilizing Peptide, Abaecin (Abaecin) Family
1.C.117  The Antibacterial Peptide Lebocin (Lebocin) Family
1.C.118  The Mastoparin Peptide 1 (MPP1) Family
1.C.119  The Aegerolysin (Aegerolysin) Family
1.C.120  The Pore-forming Toxic Peptide, DinQ (DinQ) Family
1.C.121  The Soybean Glycinin-derived Pore-forming Peptide (SGPP) Family
1.C.122  The Pore-forming delta-Hemolysin (Hld) Family
1.C.123  The Pore-forming Gasdermin (Gasdermin) Family
1.C.124  The Antimicrobial Pore-forming Pandinin (Pin) Family
1.C.125  The Pore-forming Stonustoxin (Stonustoxin) Family
1.C.126  The HlyC Haemolysin (HlyC) Family
1.C.127  The Pore-forming Trypanolytic Apolipoprotein A1 Factor (APOL1) Family
1.C.128  The Staphylococcus Pyogenic Enterotoxin (SPE) Family
1.C.129  The ΦX174 Lysis Protein E (ΦX174-E or PhiX174-E) Family
1.C.130  The Membrane Potential-dissipating Orphan 10 Toxin, (OrtT) Family
1.C.131  The VasX Toxin (VasX) Family
1.C.132  The TseL Toxin (TseL) Family
1.C.133  The Small Polypeptide Toxin (AapA1) Family
1.C.134  The Small Polypeptide Toxin, IbsC (IbsC) Family
1.C.135  The ShoB Pore-forming Toxin (ShoB) Family
1.C.136  The Plantaricin ASM1 Bacteriocin (PAB) Family
1.C.137  The Bacterial Gasdermin (B-Gas) Family
1.C.138  The M-Zodatoxin-Lt8a Spider Toxin (ZST) Family
1.C.139  The Candidalysin (CL) Family
1.C.140  The Bacteriocin Bm173 (Bm173) Family
1.C.141  The Viral Pore-forming Toxin (VPT) Family
1.C.142  Family 1.C.142
1.C.143  Family 1.C.143
1.C.144  Family 1.C.144